A drug

## Properties
- Formula: C13H13O4S. Na
- Exact mass: 288.0432
- Mol weight: 288.30

## Efficacy
- Antiasthmatic, Bronchodilator

## Pathways of the targets
- cAMP signaling pathway (hsa04024)

Name of this drug: Tibenelast sodium (USAN)
KEGG drug D06132

## Classification
- Target-based classification of drugs > Enzymes > Hydrolases (EC3) > Phosphodiesterases > PDE

## Cross-references
- CAS: 105102-18-9
- PubChem: 47207790
- LigandBox: D06132
